Organism: Arabidopsis thaliana
Source: AraCyc 15.0

Steps:
1. ATP + UMP => ADP + UDP (EC 2.7.4.22, 2.7.4.14)
   enzyme: UMP kinase, encoded by AT3G10030.1, AT3G60961.1, AT3G60180.1, AT3G18680.2, AT4G25280.1; evidence: computational
   enzyme: UMP kinase, encoded by AT5G26667.1; inhibited by 5',5'''-diadenosine pentaphosphate (competitive); Km ATP 29.3 µM, UMP 152.9 µM; evidence: experimental, PMID 9576794, 9784243
2. UDP + ATP => UTP + ADP (EC 2.7.4.6)
   enzyme: nucleoside-diphosphate kinase, encoded by AT4G09320.1; evidence: computational
   enzyme: nucleoside-diphosphate kinase, encoded by AT5G63310.1; evidence: experimental, PMID 15465053, 15561724, 12506203, 15927941
3. ATP + UTP + L-glutamine + H2O => 2 H+ + ADP + phosphate + CTP + L-glutamate (EC 6.3.4.2)
   enzyme: CTP synthase, encoded by AT2G34890.1, AT4G20320.1, AT1G30820.1, AT3G12670.1, AT4G02120.2; evidence: computational

Genes (17): AT3G10030, AT3G60961, AT3G60180, PYR6, AT3G18680, AT4G25280, NDPK1, NDPK2, AT2G34890, AT4G20320, AT1G30820, emb2742, AT4G02120, AT4G23900, AT1G17410, AT4G23895, NDPK3

Pathway name: UTP and CTP de novo biosynthesis

Identifier: PWY-7176
Pathway class: Pyrimidine Ribonucleotide De Novo Biosynthesis
Part of: superpathway of pyrimidine deoxyribonucleotides de novo biosynthesis; superpathway of pyrimidine nucleobases salvage; superpathway of pyrimidine ribonucleosides salvage; superpathway of pyrimidine ribonucleotides de novo biosynthesis
Linked pathways: CTP -> pyrimidine deoxyribonucleotides de novo biosynthesis I -> UTP and CTP dephosphorylation I; UMP -> pyrimidine nucleobases salvage I -> UMP biosynthesis I
Evidence: experimental
References: PMID 11912132, 9488696, 2113467

Summary:
General Background

Pyrimidine and purine nucleotides are found in all living organisms. They are essential components of nucleic acids, and play a crucial role in growth, development and reproduction, as well as in a large number of essential metabolic progressions such as interconversions from sugars to polysaccharides, glycoproteins and phospholipids [PMID 9576794, 12369616, 16024685, 16669783].

The de novo pyrimidine nucleotide biosynthetic pathway (see UMP biosynthesis I) converts hydrogencarbonate, L-glutamine, L-aspartate and 5-phospho-α-D-ribose 1-diphosphate (PRPP) to UMP (UMP). This pathway appears to be one of the most ancient biochemical pathways as it is evolutionary conserved in all species. UMP is subsequently converted to other pyrimidines, as described in this pathway. 

About This Pathway

The de novo biosynthesis of pyrimidine nucleotides starts with UMP, and proceeds via UDP to UTP. CTP is only formed de novo by deamination of UTP.

The first enzyme of the pathway, UMP kinase, catalyzes the phosphorylation of UMP to form UDP. The eukaryotic enzyme also catalyzes the phosphorylation of CMP to CDP, and was thus named UMP/CMP kinase [PMID 15604701].

The next enzyme in the pathway, nucleoside diphosphate kinase (NDK), catalyzes a reaction in which the terminal phosphate of a nucleoside-triphosphate is transferred to a nucleoside-diphosphate - in this case, the transfer of a phosphate from the purine ATP to the pyrimidine UDP, forming UTP. The enzyme has a broad substrate specificity, and is involved in the biosynthesis of several nucleoside-triphosphates, including formation of CTP from CDP. In the plant Arabidopsis thaliana the enzyme is encoded by a small gene family and has been demonstrated to mediate polar auxin transport [PMID 15927941] and interact with other proteins conferring stress tolerance [PMID 12506203].

Interconversion between thymidine and cytidine nucleotides is made possible by the glutamine (or ammonia)-dependent enzyme CTP synthase.
